MNXR167700: reaction in the MetaNetX namespace

Reaction: reduced [NADPH--hemoprotein reductase] (MNXM1090405) + (5Z,8Z,11Z,14Z)-eicosatetraenoate (MNXM1107770) + O2 (MNXM735438) = oxidized [NADPH--hemoprotein reductase] (MNXM1090406) + 19-hydroxy-(5Z,8Z,11Z,14Z)-eicosatetraenoate (MNXM33797) + H2O (WATER)
Not balanced or not checked.

The same reaction in each source database:
- Rhea 39759: (5Z,8Z,11Z,14Z)-eicosatetraenoate + reduced [NADPH--hemoprotein reductase] + O2 = 19-hydroxy-(5Z,8Z,11Z,14Z)-eicosatetraenoate + oxidized [NADPH--hemoprotein reductase] + H2O + H(+)
